MetaCyc pathway class: L-glutamine Degradation

ModelSEED biochemistry holds 2 reactions in this class.

Broader classes: Amino Acid Biosynthesis; Proteinogenic Amino Acid Degradation; Amino Acid Degradation; Degradation/Utilization/Assimilation

Pathways whose reactions all fall in this class (3):
- L-glutamate biosynthesis I (1 reactions)
- L-glutamine degradation I (1 reactions)
- L-glutamine degradation II (1 reactions)